Reaction: (22S)-22-hydroxysitosterol (MNXM13512) + NADP(+) (MNXM5) = sitosterol (MNXM1371567) + O2 (MNXM735438) + NADPH (MNXM738702)
Not balanced or not checked.
Compounds:
- (22S)-22-hydroxysitosterol (MNXM13512; chebi:187980), C29H50O2, charge 0, SMILES CC[C@H](C[C@H](O)[C@@H](C)[C@H]1CC[C@H]2[C@@H]3CC=C4C[C@@H](O)CC[C@]4(C)[C@H]3CC[C@]12C)C(C)C
- NADP(+) (MNXM5; chebi:58349), C21H25N7O17P3, charge -3, SMILES NC(=O)C1=CC=C[N+]([C@@H]2O[C@H](COP(=O)([O-])OP(=O)([O-])OC[C@H]3O[C@@H](N4C=NC5=C4N=CN=C5N)[C@H](OP(=O)([O-])[O-])[C@@H]3O)[C@@H](O)[C@H]2O)=C1
- sitosterol (MNXM1371567; chebi:27693), C29H50O, charge 0, SMILES CC[C@H](CC[C@@H](C)[C@H]1CC[C@H]2[C@@H]3CC=C4C[C@@H](O)CC[C@]4(C)[C@H]3CC[C@]12C)C(C)C
- O2 (MNXM735438; chebi:15379), O2, charge 0, SMILES O=O
- NADPH (MNXM738702; chebi:57783), C21H26N7O17P3, charge -4, SMILES NC(=O)C1=CN([C@@H]2O[C@H](COP(=O)([O-])OP(=O)([O-])OC[C@H]3O[C@@H](N4C=NC5=C4N=CN=C5N)[C@H](OP(=O)([O-])[O-])[C@@H]3O)[C@@H](O)[C@H]2O)C=CC1

The same reaction in each source database:
- ModelSEED: NADPH + O2 + Sitosterol = NADP + (22alpha)-hydroxy-sitosterol

Names: RXN-7876; reac_993

Source identifiers: ModelSEED rxn30932
MetaNetX MNXR179512
